Ortholog: strictosidine beta-D-glucosidase
KEGG ortholog K12693
Symbol: SGR1
EC: 3.2.1.105

## Reactions catalysed
- 3-alpha(S)-Strictosidine + H2O <=> Strictosidine aglycone + D-Glucose (R03820)

## Pathways
- Indole alkaloid biosynthesis (map00901)
- Metabolic pathways (map01100)
- Biosynthesis of secondary metabolites (map01110)

## Modules
- Geissoschizine biosynthesis, tryptophan => geissoschizine (M00981)

## Functional classification
- Enzymes > 3. Hydrolases > 3.2  Glycosylases > 3.2.1  Glycosidases, i.e. enzymes that hydrolyse O- and S-glycosyl compounds > 3.2.1.105  3alpha(S)-strictosidine beta-glucosidase

## Cross-references
- GO: 0050422

## References
- Geerlings A et al. Molecular cloning and analysis of strictosidine beta-D-glucosidase, an enzyme in terpenoid indole alkaloid biosynthesis in Catharanthus roseus. J Biol Chem 275:3051-6 (2000) doi:10.1074/jbc.275.5.3051
- Barleben L et al. Molecular architecture of strictosidine glucosidase: the gateway to the biosynthesis of the monoterpenoid indole alkaloid family. Plant Cell 19:2886-97 (2007) doi:10.1105/tpc.106.045682
